MNXR173203: Cellobiose:(acceptor) 1-oxidoreductase

Reaction: AH2 (MNXM1102421) + D-cellobiono-1,5-lactone (MNXM2353) = A (MNXM35) + beta-cellobiose (MNXM726890)
Not balanced or not checked.
Compounds:
- AH2 (MNXM1102421; seedM:cpd11610)
- D-cellobiono-1,5-lactone (MNXM2353; chebi:17863), C12H20O11, charge 0, SMILES O=C1O[C@H](CO)[C@@H](O[C@@H]2O[C@H](CO)[C@@H](O)[C@H](O)[C@H]2O)[C@H](O)[C@H]1O
- A (MNXM35; chebi:13193), H4*, charge 0, SMILES [H][*]([H])([H])[H]
- beta-cellobiose (MNXM726890; chebi:36217), C12H22O11, charge 0, SMILES OC[C@H]1O[C@@H](O[C@H]2[C@H](O)[C@@H](O)[C@H](O)O[C@@H]2CO)[C@H](O)[C@@H](O)[C@@H]1O
EC numbers: 1.1.99.18 (cellobiose dehydrogenase (acceptor))

The same reaction in each source database:
- ModelSEED rxn15200 (Cellobiose:(acceptor) 1-oxidoreductase; R01443): beta-Cellobiose + A = Cellobiose-1,5-lactone + AH2
